# Bcar1-Crk-Ptk2-Rapgef1 complex
Organism: Rattus norvegicus
Source: CORUM 5.0

Subunits:
Bcar1
Crk
Ptk2
c3g